Organism: Homo sapiens
Source: CORUM
Cell line: in vitro
Purification: cosedimentation through density gradient; electron microscopy; affinity technology
Reference: PMID 30315277

Subunits (38):
- SF3A1 (splicing factor 3a subunit 1): Splicing factor 3A subunit 1
- SNRPB2 (small nuclear ribonucleoprotein polypeptide B2): U2 small nuclear ribonucleoprotein B''
- SNU13 (small nuclear ribonucleoprotein 13): NHP2-like protein 1
- PRPF31 (pre-mRNA processing factor 31): U4/U6 small nuclear ribonucleoprotein Prp31
- PRPF6 (pre-mRNA processing factor 6): Pre-mRNA-processing factor 6
- TXNL4A (thioredoxin like 4A): Thioredoxin-like protein 4A
- SF3B3 (splicing factor 3b subunit 3): Splicing factor 3B subunit 3
- SF3B2 (splicing factor 3b subunit 2): Splicing factor 3B subunit 2
- SNRPB (small nuclear ribonucleoprotein polypeptides B and B1): Small nuclear ribonucleoprotein-associated proteins B and B'
- PRPF4 (pre-mRNA splicing tri-snRNP complex factor PRPF4): U4/U6 small nuclear ribonucleoprotein Prp4
- SNRPD1 (small nuclear ribonucleoprotein D1 polypeptide): Small nuclear ribonucleoprotein Sm D1
- SNRNP40 (small nuclear ribonucleoprotein U5 subunit 40): U5 small nuclear ribonucleoprotein 40 kDa protein
- DDX23 (DEAD-box helicase 23): Probable ATP-dependent RNA helicase DDX23
- SNRPE (small nuclear ribonucleoprotein polypeptide E): Small nuclear ribonucleoprotein E
- SF3B5 (splicing factor 3b subunit 5): Splicing factor 3B subunit 5
- USP39 (ubiquitin specific peptidase 39): Ubiquitin carboxyl-terminal hydrolase 39
- LSM7 (LSM7 homolog, U6 small nuclear RNA and mRNA degradation associated): U6 snRNA-associated Sm-like protein LSm7
- SNRPG (small nuclear ribonucleoprotein polypeptide G): Small nuclear ribonucleoprotein G
- EFTUD2 (elongation factor Tu GTP binding domain containing 2): 116 kDa U5 small nuclear ribonucleoprotein component
- SF3A3 (splicing factor 3a subunit 3): Splicing factor 3A subunit 3
- LSM3 (LSM3 homolog, U6 small nuclear RNA and mRNA degradation associated): U6 snRNA-associated Sm-like protein LSm3
- SNRPD3 (small nuclear ribonucleoprotein D3 polypeptide): Small nuclear ribonucleoprotein Sm D3
- SNRNP200 (small nuclear ribonucleoprotein U5 subunit 200): U5 small nuclear ribonucleoprotein 200 kDa helicase
- LSM5 (LSM5 homolog, U6 small nuclear RNA and mRNA degradation associated): U6 snRNA-associated Sm-like protein LSm5
- PHF5A (PHD finger protein 5A): PHD finger-like domain-containing protein 5A
- LSM6 (LSM6 homolog, U6 small nuclear RNA and mRNA degradation associated): U6 snRNA-associated Sm-like protein LSm6
- SNRPD2 (small nuclear ribonucleoprotein D2 polypeptide): Small nuclear ribonucleoprotein Sm D2
- PRPF8 (pre-mRNA processing factor 8): Pre-mRNA-processing-splicing factor 8
- SNRPF (small nuclear ribonucleoprotein polypeptide F): Small nuclear ribonucleoprotein F
- LSM8 (LSM8 homolog, U6 small nuclear RNA associated): U6 snRNA-associated Sm-like protein LSm8
- SF3A2 (splicing factor 3a subunit 2): Splicing factor 3A subunit 2
- PRPF3 (pre-mRNA processing factor 3): U4/U6 small nuclear ribonucleoprotein Prp3
- LSM4 (LSM4 homolog, U6 small nuclear RNA and mRNA degradation associated): U6 snRNA-associated Sm-like protein LSm4
- LSM2 (LSM2 homolog, U6 small nuclear RNA and mRNA degradation associated): U6 snRNA-associated Sm-like protein LSm2
- SNRPA1 (small nuclear ribonucleoprotein polypeptide A'): U2 small nuclear ribonucleoprotein A'
- SF3B1 (splicing factor 3b subunit 1): Splicing factor 3B subunit 1
- SF3B6 (splicing factor 3b subunit 6): Splicing factor 3B subunit 6
- SF3B4 (splicing factor 3b subunit 4): Splicing factor 3B subunit 4

Complex: Spliceosome, pre-B complex
Pre-mRNA splicing is executed by the spliceosome, which undergoes an ordered process of assembly and activation prior to catalysis. The pre-B complex, which bridges the spliceosomal A and B complexes, represents the first and only assembled spliceosome where all five snRNPs are present.
Functions: mRNA splicing, via spliceosome; spliceosomal complex
